Text mining of the figure suggests these Homo sapiens genes: HGF, ERBB2, EGFR, ERBB3, ERBB4, STAT3, MTOR

Caption: Schematic representation of the epidermal growth factor receptor (EGFR) signaling pathway and molecules that may affect drug resistance. Gold star indicates mutations in EGFR. Red star indicates genes found to be mutated in tumor samples from patients with acquired resistance to EGFR tyrosine kinase inhibitors. HGF, hepatocyte growth factor; mTOR, mammalian target of rapamycin.
Paper: Epidermal Growth Factor Receptor Tyrosine Kinase Inhibitor–Resistant Disease. Kadoaki Ohashi, et al. J Clin Oncol. 2013 Mar 10;31(8):1070-1080. PMC3589701, F3
Pathway figure: The epidermal growth factor receptor (EGFR) signaling pathway and molecules that may affect drug resistance
